Target: MRPS11
Organism: Homo sapiens
Identifier: P82912
Protein name: Small ribosomal subunit protein uS11m

Regulation collected from pathway and interaction resources:
- AR (Androgen receptor) regulates transcription of MRPS11 [HTRIdb; PMID 20610535]
- E2F4 (Transcription factor E2F4) regulates transcription of MRPS11 [HTRIdb; PMID 17531812]

Intercellular roles and location: intracellular